Pathway figure: ACTH-stimulated mobilization of the cAMP-PKA pathway in adrenal zona fasciculata
Paper: Protein Kinase A Signaling in Cortisol Production and Adrenal Cushing’s Syndrome. Abhishek Kumar, et al. Cells. 2026 Jan;15(1). PMC12785293, F2
Candidate Homo sapiens genes, from OCR of the figure and alias matching: POMC, MC2R, MRAP, IK, DYRK3, AKAP1, ALDH7A1, PDE2A, PDE9A, PDE10A, PDE11A, PDE1A, PDE1B, PDE1C, PDE3A, PDE3B, PDE4A, PDE4B, PDE4C, PDE4D, PDE6A, PDE6B, PDE6C, PDE7A, PDE7B, PDE8A, PDE8B, CAMP

Caption: ACTH-stimulated mobilization of the cAMP-PKA pathway in adrenal zona fasciculata. Red text signifies components mutated in adrenal stress disorders. MRAP, melanocortin 2 receptor accessory protein; R, PKA regulatory subunit; PDE, phosphodiesterase. The AKAP (A-kinase anchor protein) is hypothetical. Made with BioRender 2025
